Reaction catalysed:
- (2S,6S)-2,6-diaminopimelate + 2-oxoglutarate = (S)-2,3,4,5-tetrahydrodipicolinate + L-glutamate + H2O + H(+)
Rhea reactions: (2S,6S)-2,6-diaminopimelate + 2-oxoglutarate = (S)-2,3,4,5-tetrahydrodipicolinate + L-glutamate + H2O + H(+) (RHEA:23988)
Cofactors recorded on its proteins: pyridoxal 5'-phosphate (102)
Pathways recorded on its proteins:
- Amino-acid biosynthesis; L-lysine biosynthesis via DAP pathway; LL-2,6-diaminopimelate from (S)-tetrahydrodipicolinate (aminotransferase route) (102)

Swiss-Prot proteins (102 in 100 organisms):
- Acaryochloris marina (strain MBIC 11017): dapL (B0CDH5)
- Acetivibrio thermocellus (strain ATCC 27405 / DSM 1237 / JCM 9322 / NBRC 103400 / NCIMB 10682 / NRRL B-4536 / VPI 7372) (Clostridium thermocellum): dapL (A3DK17)
- Agathobacter rectalis (strain ATCC 33656 / DSM 3377 / JCM 17463 / KCTC 5835 / VPI 0990) (Eubacterium rectale): dapL (C4ZG66)
- Aquifex aeolicus (strain VF5): dapL (O66630)
- Arabidopsis thaliana (Mouse-ear cress): DAP (Q93ZN9)
- Azobacteroides pseudotrichonymphae genomovar. CFP2: dapL (B6YRL2)
- Bacteroides fragilis (strain ATCC 25285 / DSM 2151 / CCUG 4856 / JCM 11019 / LMG 10263 / NCTC 9343 / Onslow / VPI 2553 / EN-2): dapL (Q5LC03)
- Bacteroides fragilis (strain YCH46): dapL (Q64SY6)
- Bacteroides thetaiotaomicron (strain ATCC 29148 / DSM 2079 / JCM 5827 / CCUG 10774 / NCTC 10582 / VPI-5482 / E50): dapL (Q8AAB8)
- Carboxydothermus hydrogenoformans (strain ATCC BAA-161 / DSM 6008 / Z-2901): dapL (Q3AC10)
- Chlamydia abortus (strain DSM 27085 / S26/3) (Chlamydophila abortus): dapL (Q5L6M0)
- Chlamydia caviae (strain ATCC VR-813 / DSM 19441 / 03DC25 / GPIC) (Chlamydophila caviae): dapL (Q824A4)
- Chlamydia felis (strain Fe/C-56) (Chlamydophila felis): dapL (Q253K9)
- Chlamydia muridarum (strain MoPn / Nigg): dapL (Q9PK04)
- Chlamydia pneumoniae (Chlamydophila pneumoniae): dapL (Q9Z856)
- Chlamydia trachomatis serovar A (strain ATCC VR-571B / DSM 19440 / HAR-13): dapL (Q3KLW3)
- Chlamydia trachomatis serovar D (strain ATCC VR-885 / DSM 19411 / UW-3/Cx): dapL (O84395)
- Chlamydia trachomatis serovar L2 (strain ATCC VR-902B / DSM 19102 / 434/Bu): dapL (B0B7W0)
- Chlamydia trachomatis serovar L2b (strain UCH-1/proctitis): dapL (B0BC25)
- Citrifermentans bemidjiense (strain ATCC BAA-1014 / DSM 16622 / JCM 12645 / Bem) (Geobacter bemidjiensis): dapL (B5EGX2)
- Crocosphaera subtropica (strain ATCC 51142 / BH68) (Cyanothece sp. (strain ATCC 51142)): dapL (B1WSG7)
- Cyanothece sp. (strain PCC 7425 / ATCC 29141): dapL (B8HJY4)
- Dehalococcoides mccartyi (strain ATCC BAA-2100 / JCM 16839 / KCTC 5957 / BAV1): dapL (A5FRC5)
- Dehalococcoides mccartyi (strain ATCC BAA-2266 / KCTC 15142 / 195) (Dehalococcoides ethenogenes (strain 195)): dapL (Q3Z8H5)
- Dehalococcoides mccartyi (strain CBDB1): dapL (Q3ZXC8)
- Desulfitobacterium hafniense (strain DSM 10664 / DCB-2): dapL (Q18T09)
- Desulfitobacterium hafniense (strain Y51): dapL (Q24S01)
- Desulforapulum autotrophicum (strain ATCC 43914 / DSM 3382 / VKM B-1955 / HRM2) (Desulfobacterium autotrophicum): dapL (C0QFJ4)
- Desulforudis audaxviator (strain MP104C): dapL (B1I544)
- Desulfosudis oleivorans (strain DSM 6200 / JCM 39069 / Hxd3) (Desulfococcus oleovorans): dapL (A8ZXV5)
- Desulfotalea psychrophila (strain LSv54 / DSM 12343): dapL (Q6AL81)
- Desulfovibrio desulfuricans (strain ATCC 27774 / DSM 6949 / MB): dapL (B8IZX8)
- Geobacter metallireducens (strain ATCC 53774 / DSM 7210 / GS-15): dapL (Q39Z65)
- Geobacter sp. (strain M21): dapL (C6E9Q7)
- Geobacter sulfurreducens (strain ATCC 51573 / DSM 12127 / PCA): dapL (Q74GT3)
- Geotalea daltonii (strain DSM 22248 / JCM 15807 / FRC-32) (Geobacter daltonii): dapL (B9M384)
- Geotalea uraniireducens (strain Rf4) (Geobacter uraniireducens): dapL (A5GD93)
- Gloeobacter violaceus (strain ATCC 29082 / PCC 7421): dapL (Q7NDX4)
- Gloeothece citriformis (strain PCC 7424) (Cyanothece sp. (strain PCC 7424)): dapL (B7KL61)
- Halothermothrix orenii (strain H 168 / OCM 544 / DSM 9562): dapL (B8CX89)
- Heliobacterium modesticaldum (strain ATCC 51547 / Ice1): dapL (B0TA38)
- Lachnoclostridium phytofermentans (strain ATCC 700394 / DSM 18823 / ISDg) (Clostridium phytofermentans): dapL (A9KJ19)
- Lachnospira eligens (strain ATCC 27750 / DSM 3376 / VPI C15-48 / C15-B4) (Eubacterium eligens): dapL (C4Z4Y1)
- Lawsonia intracellularis (strain PHE/MN1-00): dapL (Q1MR87)
- Leptospira biflexa serovar Patoc (strain Patoc 1 / ATCC 23582 / Paris): dapL (B0SMK7)
- Leptospira biflexa serovar Patoc (strain Patoc 1 / Ames): dapL (B0SEH8)
- Leptospira borgpetersenii serovar Hardjo-bovis (strain JB197): dapL (Q04UL5)
- Leptospira borgpetersenii serovar Hardjo-bovis (strain L550): dapL (Q04YV8)
- Leptospira interrogans serogroup Icterohaemorrhagiae serovar Lai (strain 56601): dapL (Q8F814)
- Leptospira interrogans serogroup Icterohaemorrhagiae serovar copenhageni (strain Fiocruz L1-130): dapL (Q72NJ3)
- Maridesulfovibrio salexigens (strain ATCC 14822 / DSM 2638 / NCIMB 8403 / VKM B-1763) (Desulfovibrio salexigens): dapL (C6BUK3)
- Methanobrevibacter smithii (strain ATCC 35061 / DSM 861 / OCM 144 / PS): dapL (A5UN82)
- Methanocaldococcus jannaschii (strain ATCC 43067 / DSM 2661 / JAL-1 / JCM 10045 / NBRC 100440) (Methanococcus jannaschii): dapL (Q58786)
- Methanococcus maripaludis (strain DSM 14266 / JCM 13030 / NBRC 101832 / S2 / LL): dapL (Q6LX26)
- Methanosphaera stadtmanae (strain ATCC 43021 / DSM 3091 / JCM 11832 / MCB-3): dapL (Q2NFU1)
- Methanothermobacter thermautotrophicus (strain ATCC 29096 / DSM 1053 / JCM 10044 / NBRC 100330 / Delta H) (Methanobacterium thermoautotrophicum): dapL (O26158)
- Microcystis aeruginosa (strain NIES-843 / IAM M-2473): dapL (B0JUM0)
- Moorella thermoacetica (strain ATCC 39073 / JCM 9320): dapL (Q2RK33)
- Natranaerobius thermophilus (strain ATCC BAA-1301 / DSM 18059 / JW/NM-WN-LF): dapL (B2A250)
- Nitratidesulfovibrio vulgaris (strain ATCC 29579 / DSM 644 / CCUG 34227 / NCIMB 8303 / VKM B-1760 / Hildenborough) (Desulfovibrio vulgaris): dapL (Q72BI1)
- Nitratidesulfovibrio vulgaris (strain DP4) (Desulfovibrio vulgaris): dapL (A1VDD3)
- Nitratidesulfovibrio vulgaris (strain DSM 19637 / Miyazaki F) (Desulfovibrio vulgaris): dapL (B8DJJ6)
- Nostoc punctiforme (strain ATCC 29133 / PCC 73102): dapL (B2J2U3)
- Nostoc sp. (strain PCC 7120 / SAG 25.82 / UTEX 2576): dapL1 (Q8YM38), dapL2 (Q8YP73)
- Oleidesulfovibrio alaskensis (strain ATCC BAA-1058 / DSM 17464 / G20) (Desulfovibrio alaskensis): dapL (Q30ZX9)
- Oryza sativa subsp. japonica (Rice): AGD2 (Q10MQ2)
- Parabacteroides distasonis (strain ATCC 8503 / DSM 20701 / CIP 104284 / JCM 5825 / NCTC 11152): dapL (A6L8U2)
- Parasynechococcus marenigrum (strain WH8102): dapL (Q7U4C3)
- Pelobacter propionicus (strain DSM 2379 / NBRC 103807 / OttBd1): dapL (A1ATI6)
- Phocaeicola vulgatus (strain ATCC 8482 / DSM 1447 / JCM 5826 / CCUG 4940 / NBRC 14291 / NCTC 11154) (Bacteroides vulgatus): dapL (A6L7E4)
- Picosynechococcus sp. (strain ATCC 27264 / PCC 7002 / PR-6) (Agmenellum quadruplicatum): dapL (B1XKF6)
- Prochlorococcus marinus (strain AS9601): dapL (A2BT75)
- Prochlorococcus marinus (strain MIT 9211): dapL (A9BCJ1)
- Prochlorococcus marinus (strain MIT 9301): dapL (A3PEY9)
- Prochlorococcus marinus (strain MIT 9303): dapL (A2CC97)
- Prochlorococcus marinus (strain MIT 9312): dapL (Q318P3)
- Prochlorococcus marinus (strain MIT 9313): dapL (Q7V4Z3)
- Prochlorococcus marinus (strain MIT 9515): dapL (A2BYM6)
- Prochlorococcus marinus (strain NATL1A): dapL (A2C4T7)
- Prochlorococcus marinus (strain NATL2A): dapL (Q46IX2)
- Prochlorococcus marinus (strain SARG / CCMP1375 / SS120): dapL (Q7VA14)
- Prochlorococcus marinus subsp. pastoris (strain CCMP1986 / NIES-2087 / MED4): dapL (Q7UZZ3)
- Protochlamydia amoebophila (strain UWE25): dapL (Q6MDE0)
- Rippkaea orientalis (strain PCC 8801 / RF-1) (Cyanothece sp. (strain PCC 8801)): dapL (B7JVL5)
- Synechococcus elongatus (strain ATCC 33912 / PCC 7942 / FACHB-805) (Anacystis nidulans R2): dapL (Q31PY6)
- Synechococcus sp. (strain ATCC 27144 / PCC 6301 / SAUG 1402/1) (Anacystis nidulans): dapL (Q5N492)
- Synechococcus sp. (strain CC9311): dapL (Q0ID68)
- Synechococcus sp. (strain CC9605): dapL (Q3AMU5)
- Synechococcus sp. (strain CC9902): dapL (Q3AW44)
- Synechococcus sp. (strain JA-2-3B'a(2-13)) (Cyanobacteria bacterium Yellowstone B-Prime): dapL (Q2JLL9)
- Synechococcus sp. (strain JA-3-3Ab) (Cyanobacteria bacterium Yellowstone A-Prime): dapL (Q2JS04)
- Synechococcus sp. (strain RCC307): dapL (A5GW23)
- Synechococcus sp. (strain WH7803): dapL (A5GIN1)
- Synechocystis sp. (strain ATCC 27184 / PCC 6803 / Kazusa): dapL (Q55828)
- Syntrophobacter fumaroxidans (strain DSM 10017 / MPOB): dapL (A0LEA5)
- Syntrophotalea carbinolica (strain DSM 2380 / NBRC 103641 / GraBd1) (Pelobacter carbinolicus): dapL (Q3A1U5)
- Thermosynechococcus vestitus (strain NIES-2133 / IAM M-273 / BP-1): dapL (Q8DH57)
- Trichlorobacter lovleyi (strain ATCC BAA-1151 / DSM 17278 / SZ) (Geobacter lovleyi): dapL (B3E933)
- Trichodesmium erythraeum (strain IMS101): dapL (Q10ZC3)
- Trichormus variabilis (strain ATCC 29413 / PCC 7937) (Anabaena variabilis): dapL1 (Q3MAL4), dapL2 (Q3MDN5)

This is EC 2.6.1.83, LL-diaminopimelate aminotransferase.
Other names: LL-DAP aminotransferase; LL-DAP-AT; LL-diaminopimelate transaminase
Class: Transferases (EC 2.-.-.-) > Transferring nitrogenous groups (EC 2.6.-.-) > Transaminases (EC 2.6.1.-)
Comments:
- In vivo, the reaction occurs in the opposite direction to that shown above.
- This is one of the final steps in the lysine biosynthesis pathway of plants (ranging from mosses to flowering plants).
- Meso-diaminoheptanedioate, an isomer of LL-2,6-diaminoheptanedioate, and the structurally related compounds lysine and ornithine are not substrates.
- 2-oxoglutarate cannot be replaced by oxaloacetate or pyruvate.
- It is not yet known if the substrate of the biosynthetic reaction is the cyclic or acyclic form of tetrahydropyridine-2,6-dicarboxylate.
